Reaction: 5-chloro-5-deoxy-D-ribonate (MNXM10292) + H(+) (MNXM1) = 5-chloro-5-deoxy-D-ribono-gamma-lactone (MNXM10293) + H2O (WATER)
Mass and charge balanced.
Compounds:
- 5-chloro-5-deoxy-D-ribonate (MNXM10292; metacycM:CPD-12673), C5H8ClO5, charge -1, SMILES O=C([O-])[C@H](O)[C@H](O)[C@H](O)CCl
- H(+) (MNXM1; mnx:PROTON), H, charge 1, SMILES [H+]
- 5-chloro-5-deoxy-D-ribono-gamma-lactone (MNXM10293; metacycM:CPD-12672), C5H7ClO4, charge 0, SMILES O=C1OC(CCl)[C@@H](O)[C@H]1O
- H2O (WATER; mnx:WATER), H2O, charge 0, SMILES [H]O[H]

The same reaction in each source database:
- MetaCyc: 5-chloro-5-deoxy-D-ribono-gamma-lactone + H2O => H+ + 5-chloro-5-deoxy-D-ribonate
- ModelSEED: H2O + 5-chloro-5-deoxy-D-ribono-gamma-lactone = H+ + 5-chloro-5-deoxy-D-ribonate

Names: RXN-11713.c

Source identifiers: MetaCyc RXN-11713, ModelSEED rxn22071
MetaNetX MNXR117112
